Pathway: protoporphyrin-IX biosynthesis
Organism: Staphylococcus saprophyticus subsp. saprophyticus (strain ATCC 15305 / DSM 20229 / NCIMB 8711 / NCTC 7292 / S-41)

Class: Porphyrin-containing compound metabolism

Sub-pathway: 5-aminolevulinate from L-glutamyl-tRNA(Glu)
Step 1 of 2: Glutamyl-tRNA reductase, gene hemA (SSP1092), UniProt Q49YA4, EC 1.2.1.70
  (S)-4-amino-5-oxopentanoate + tRNA(Glu) + NADP(+) = L-glutamyl-tRNA(Glu) + NADPH + H(+) [RHEA:12344]
  Evidence for the pathway: by sequence model
Step 2 of 2: Glutamate-1-semialdehyde 2,1-aminomutase 1, gene hemL1 (SSP0929), UniProt Q49YQ9, EC 5.4.3.8
  (S)-4-amino-5-oxopentanoate = 5-aminolevulinate [RHEA:14265]
  Cofactors: pyridoxal 5'-phosphate
  Location: Cytoplasm
  Evidence for the pathway: by sequence model
Step 2 of 2: Glutamate-1-semialdehyde 2,1-aminomutase 2, gene hemL2 (SSP1097), UniProt Q49Y99, EC 5.4.3.8
  (S)-4-amino-5-oxopentanoate = 5-aminolevulinate [RHEA:14265]
  Cofactors: pyridoxal 5'-phosphate
  Location: Cytoplasm
  Evidence for the pathway: by sequence model

Sub-pathway: coproporphyrinogen-III from 5-aminolevulinate
Step 2 of 4: Porphobilinogen deaminase, gene hemC (SSP1094), UniProt Q49YA2, EC 2.5.1.61
  4 porphobilinogen + H2O = hydroxymethylbilane + 4 NH4(+) [RHEA:13185]
  Cofactors: dipyrromethane
  Function: Tetrapolymerization of the monopyrrole PBG into the hydroxymethylbilane pre-uroporphyrinogen in several discrete steps.
  Evidence for the pathway: by sequence model
Step 4 of 4: Uroporphyrinogen decarboxylase, gene hemE (SSP0965), UniProt Q49YM7, EC 4.1.1.37
  uroporphyrinogen III + 4 H(+) = coproporphyrinogen III + 4 CO2 [RHEA:19865]
  Location: Cytoplasm
  Evidence for the pathway: by sequence model
